Pathway figure: Molecular Pathway for Cancer Metastasis to Bone
Paper: Molecular Pathway for Cancer Metastasis to Bone. Sarmishtha De, et al. J Biol Chem. ;278(40):39044-39050. PMC1459419, F7
Text mining of the figure suggests these Homo sapiens genes: KDR, VEGFB, PGF, VEGFC, SPARC, VEGFD, VEGFA

Caption: Mechanism of SPARC recognition by prostate cancer cells. The expression of VEGF and VEGFR2 on prostate tumor cells creates an autocrine loop that stimulates prostate cancer cell growth and proliferation and activates integrins αVβ and αVβ5. In turn, these activated integrins mediate enhanced adhesion and migration to SPARC and bone matrix. Engagement of the integrins by SPARC, in turn, enhances VEGF production.
